Organism: Mus musculus
Source: miRTarBase
Content: experimentally tested microRNA to target interactions; genes are those of the organism named

Weak evidence from HITS-CLIP聽, PMID 24038734 (1):
Ankrd69

microRNA: hsa-miR-4534
